BTBD1: pathway-derived functional interactions
Reactome functional interaction network. Organism: Homo sapiens.

BTBD1 is acted on by [catalysis] COPS2, COPS3, COPS4, COPS5, COPS6, COPS7A, COPS7B, COPS8, GPS1.
BTBD1 is functionally linked, without direction, to [same complex, shared input] CAND1, CCDC22, COMMD1, NEDD8, UBE2M.
BTBD1 is functionally linked, without direction, to [same complex] CUL3, RBX1.